timeless
KEGG ortholog K12074
Symbol: TIM

Pathways
* Circadian rhythm - fly (map04711)

Genes in model organisms
* Drosophila melanogaster (fruit fly): tim

References
* Gotter AL et al. A time-less function for mouse timeless. Nat Neurosci 3:755-6 (2000) doi:10.1038/77653
* Benna C et al. A second timeless gene in Drosophila shares greater sequence similarity with mammalian tim. Curr Biol 10:R512-3 (2000) doi:10.1016/S0960-9822(00)00594-7
